A KEGG ortholog group

Reactions catalysed
* Testosterone + NAD+ <=> Androstenedione + NADH + H+ (R01836)
* Retinol + NAD+ <=> Retinal + NADH + H+ (R02124)
* Estradiol-17beta + NAD+ <=> Estrone + NADH + H+ (R02352)
* Estradiol-17beta + NADP+ <=> Estrone + NADPH + H+ (R02353)
* Androsterone + NAD+ <=> 5alpha-Androstane-3,17-dione + NADH + H+ (R02476)
* Androstan-3alpha,17beta-diol + NAD+ <=> Dihydrotestosterone + NADH + H+ (R04330)
* Estriol + NAD+ <=> 16alpha-Hydroxyestrone + NADH + H+ (R04681)
* Estriol + NADP+ <=> 16alpha-Hydroxyestrone + NADPH + H+ (R04682)
* 11beta,17beta-Dihydroxy-4-androsten-3-one + NAD+ <=> 11beta-Hydroxyandrost-4-ene-3,17-dione + NADH + H+ (R08945)
* 11beta,17beta-Dihydroxy-4-androsten-3-one + NADP+ <=> 11beta-Hydroxyandrost-4-ene-3,17-dione + NADPH + H+ (R08980)
* 5alpha-Pregnan-17alpha-ol-3,20-dione + NADH + H+ <=> 5alpha-Pregnane-3alpha,17alpha-diol-20-one + NAD+ (R13216)

Pathways
* Steroid hormone biosynthesis (map00140)
* Retinol metabolism (map00830)
* Metabolic pathways (map01100)
* Biosynthesis of cofactors (map01240)
* map04900 (map04900)

Modules
* C19-Steroid hormone biosynthesis, pregnenolone => testosterone => dihydrotestosterone (M00976)
* C19-Steroid hormone biosynthesis (androgen backdoor pathway), pregnenolone => androsterone => dihydrotestosterone (M00977)

Functional classification
* Enzymes > 1. Oxidoreductases > 1.1  Acting on the CH-OH group of donors > 1.1.1  With NAD+ or NADP+ as acceptor > 1.1.1.62  17beta-estradiol 17-dehydrogenase
* Enzymes > 1. Oxidoreductases > 1.1  Acting on the CH-OH group of donors > 1.1.1  With NAD+ or NADP+ as acceptor > 1.1.1.105  all-trans-retinol dehydrogenase (NAD+)
* Enzymes > 1. Oxidoreductases > 1.1  Acting on the CH-OH group of donors > 1.1.1  With NAD+ or NADP+ as acceptor > 1.1.1.239  3alpha(17beta)-hydroxysteroid dehydrogenase (NAD+)

The ortholog described above: 17beta-estradiol 17-dehydrogenase / all-trans-retinol dehydrogenase (NAD+) / 3alpha(17beta)-hydroxysteroid dehydrogenase (NAD+)
KEGG ortholog K13369
Symbol: HSD17B6
EC: 1.1.1.62, 1.1.1.105, 1.1.1.239

Genes in model organisms
* Homo sapiens (human): HSD17B6
* Mus musculus (house mouse): Hsd17b6
* Rattus norvegicus (rat): 134479803, Hsd17b6

Cross-references
* GO: 0004303 0004745 0047035

References
* Biswas MG and Russell DW. Expression cloning and characterization of oxidative 17beta- and 3alpha-hydroxysteroid dehydrogenases from rat and human prostate. J Biol Chem 272:15959-66 (1997) PMID:9188497
* Chetyrkin SV et al. Further characterization of human microsomal 3alpha-hydroxysteroid dehydrogenase. Arch Biochem Biophys 386:1-10 (2001) doi:10.1006/abbi.2000.2203
